probable two-component response regulator (PA2798)

Organism: Pseudomonas aeruginosa PAO1
Location: Cytoplasmic
General function: phosphorelay signal transduction system
Specific function: catalytic activity